Candidate Homo sapiens genes, from OCR of the figure and alias matching: SMO, GAS1, SUFU, GSK3B, GLI3

Caption: The constitutive components and the transduced mechanisms of Hh signaling pathway. A. In the absence of Hh ligand, the latent Gli transcription factors Gli2/3 are bound to a multiprotein complex with the negative regulator Sufu. Phosphorylation of Gli2/3 by PKA, GSK3β and CK1 targets latent Gli proteins to proteasome-dependent repressor formation (Rep-Gli2/Gli3) that cannot activate target gene transcription upon binding to DNA in the nucleus; B. Upon binding of Hh ligand to its receptor Ptch, Ptch translocates out of the primary cilium, losing its ability to inhibit Smo, which moves into the cilium, thus stimulating the pathway and preventing Gli2 and Gli3 cleavage. The activated forms of Gli2 and Gli3 bind to Gli-promoters in the nucleus and stimulate transcription of the ubiquitous mammalian target genes
Paper: Hedgehog signaling pathway and ovarian cancer. Qi Chen, et al. Chin J Cancer Res. 2013 Jun;25(3):346-353. PMC3696710, Figure 1
Pathway figure: Constitutive components and the transduced mechanisms of Hh signaling pathway
